RHEA:39503: (2E,13Z,16Z,19Z,22Z,25Z)-octacosahexaenoyl-CoA + NADPH + H(+) = (13Z,16Z,19Z,22Z,25Z)-octacosapentaenoyl-CoA + NADP(+)

Left side:
- (2E,13Z,16Z,19Z,22Z,25Z)-octacosahexaenoyl-CoA [(2E,13Z,16Z,19Z,22Z,25Z)-octacosahexaenoyl-CoA(4−)]: CHEBI:76469; formula C49H74N7O17P3S, charge -4; SMILES CC/C=C\C/C=C\C/C=C\C/C=C\C/C=C\CCCCCCCCC/C=C/C(=O)SCCNC(=O)CCNC(=O)[C@H](O)C(C)(C)COP(=O)([O-])OP(=O)([O-])OC[C@H]1O[C@@H](n2cnc3c(N)ncnc32)[C@H](O)[C@@H]1OP(=O)([O-])[O-]
- NADPH [NADPH(4−)]: CHEBI:57783; formula C21H26N7O17P3, charge -4; SMILES NC(=O)C1=CN([C@@H]2O[C@H](COP(=O)([O-])OP(=O)([O-])OC[C@H]3O[C@@H](n4cnc5c(N)ncnc54)[C@H](OP(=O)([O-])[O-])[C@@H]3O)[C@@H](O)[C@H]2O)C=CC1
- H(+) [hydron]: CHEBI:15378; formula H, charge 1; SMILES [H+]
Right side:
- (13Z,16Z,19Z,22Z,25Z)-octacosapentaenoyl-CoA [(13Z,16Z,19Z,22Z,25Z)-octacosapentaenoyl-CoA(4−)]: CHEBI:74233; formula C49H76N7O17P3S, charge -4; SMILES CC/C=C\C/C=C\C/C=C\C/C=C\C/C=C\CCCCCCCCCCCC(=O)SCCNC(=O)CCNC(=O)[C@H](O)C(C)(C)COP(=O)([O-])OP(=O)([O-])OC[C@H]1O[C@@H](n2cnc3c(N)ncnc32)[C@H](O)[C@@H]1OP(=O)([O-])[O-]
- NADP(+) [NADP(3−)]: CHEBI:58349; formula C21H25N7O17P3, charge -3; SMILES NC(=O)c1ccc[n+]([C@@H]2O[C@H](COP(=O)([O-])OP(=O)([O-])OC[C@H]3O[C@@H](n4cnc5c(N)ncnc54)[C@H](OP(=O)([O-])[O-])[C@@H]3O)[C@@H](O)[C@H]2O)c1
Reaction SMILES (left to right): CC/C=C\C/C=C\C/C=C\C/C=C\C/C=C\CCCCCCCCC/C=C/C(=O)SCCNC(=O)CCNC(=O)[C@H](O)C(C)(C)COP(=O)([O-])OP(=O)([O-])OC[C@H]1O[C@@H](N2C=NC3=C2N=CN=C3N)[C@H](O)[C@@H]1OP(=O)([O-])[O-].NC(=O)C1=CN([C@@H]2O[C@H](COP(=O)([O-])OP(=O)([O-])OC[C@H]3O[C@@H](N4C=NC5=C4N=CN=C5N)[C@H](OP(=O)([O-])[O-])[C@@H]3O)[C@@H](O)[C@H]2O)C=CC1.[H+]>>CC/C=C\C/C=C\C/C=C\C/C=C\C/C=C\CCCCCCCCCCCC(=O)SCCNC(=O)CCNC(=O)[C@H](O)C(C)(C)COP(=O)([O-])OP(=O)([O-])OC[C@H]1O[C@@H](N2C=NC3=C2N=CN=C3N)[C@H](O)[C@@H]1OP(=O)([O-])[O-].NC(=O)C1=CC=C[N+]([C@@H]2O[C@H](COP(=O)([O-])OP(=O)([O-])OC[C@H]3O[C@@H](N4C=NC5=C4N=CN=C5N)[C@H](OP(=O)([O-])[O-])[C@@H]3O)[C@@H](O)[C@H]2O)=C1
Status: approved, chemically balanced.
Gene Ontology function: GO:0019166 trans-2-enoyl-CoA reductase (NADPH) activity
Specific form of: a very-long-chain 2,3-saturated fatty acyl-CoA + NADP(+) = a very-long-chain (2E)-enoyl-CoA + NADPH + H(+) (RHEA:14473)

Literature: PMID:12482854
